Reaction: O2 + Tryptamine <-> Formylkynurenamine (SABIO-RK)

Oryctolagus cuniculus: indoleamine 2,3-dioxygenase (EC 1.13.11.52). Source: Indoleamine 2,3-dioxygenase. Purification and some properties (PMID 26687).
  Tryptamine + O2 => Formylkynurenamine; tissue small intestine; pH 7.4, 24 °C; Vmax 0.004833 mol s^-1 mol^-1, Km(Tryptamine) 7.5e-05 M, concentration(unknown compound) 0.026 to 0.39 mg/ml